BioModels MODEL1204280003: Sarma2012 - Interaction topologies of MAPK cascade (M3_K1_USEQ)

Publication: PMID 22748295

Sarma2012 - Interaction topologies of MAPK cascade (M3_K1_USEQ)
The paper presents the various interaction topologies between the kinases and phosphatases of MAPK cascade. They are represented as M1, M2, M3 and M4. The kinases of the cascades are MKKK, MKK and MK, and Phos1, Phos2 and Phos3 are phosphatases of the system. All three kinases in a M1 type network have specific phosphatases Phos1, Phos2 and Phos3 for the dephosphorylation process. In a M2 type system, kinases MKKK and MKK are dephosphorylated by Phos1 and MK is dephosphorylated by Phos2. The architecture of system like M3 is such that MKKK gets dephosphorylated by Phos1, whereas Phos2 dephosphorylates both MKK and MK. Finally, the MAPK cascade exhibiting more complex design of interaction such as M4 is such that MKKK and MKK are dephosphorylated by Phos1 whereas MKK and MK are dephosphorylated by Phos2. In addition, as it is plausible that the kinases can sequester their respective phosphatases by binding to them, this is considered in the design of the systems (PSEQ-sequestrated system; USEQ-Unsequestrated system). The robustness of different interaction designs of the systems is checked, considering both MichaelisMenten type kinetics (K1) and elementary mass action kinetics (K2). In the living systems, the MAPK cascade transmit both short and long duration signals where short duration signals trigger proliferation and long duration signals trigger cell differentiation. These signal variants are considered to interpret the systems behaviour. It is also tested how the robustness and signal response behaviour of K2 models are affected when K2 assumes quasi steady state (QSS). The combinations of the above variants resulted in 40 models (MODEL1204280001-40). All these 40 models are available from BioModels Database .
Models that correspond to type M4 with mass-action kinetics K2, in four condition 1) USEQ [ MODEL1204280020 - M4_K2_USEQ], 2) PSEQ [ MODEL1204280024 - M4_K2_PSEQ], 3) QSS_USEQ [ MODEL1204280036 - M4_K2_QSS_USEQ] and 4) QSS_PSEQ [ MODEL1204280040 - M4_K2_QSS_PSEQ] are available from the curated branch. The remaining 36 models can be accessed from the non-curated branch.
This model [ MODEL1204280003 - M3_K1_USEQ] correspond to type M3 with MichaelisMenton type kinetics K1, in USEQ (Unsequestrated ) condition. This model can accessed from the non-curated branch of BioModels Database .
This model is described in the article:
Different designs of kinase-phosphatase interactions and phosphatase sequestration shapes the robustness and signal flow in the MAPK cascade.
Sarma U, Ghosh I.
BMC Syst Biol. 2012 Jul 2;6(1):82.
Abstract:
ABSTRACT:
BACKGROUND: The three layer mitogen activated protein kinase (MAPK) signaling cascade exhibits different designs of interactions between its kinases and phosphatases. While the sequential interactions between the three kinases of the cascade are tightly preserved, the phosphatases of the cascade, such as MKP3 and PP2A, exhibit relatively diverse interactions with their substrate kinases. Additionally, the kinases of the MAPK cascade can also sequester their phosphatases. Thus, each topologically distinct interaction design of kinases and phosphatases could exhibit unique signal processing characteristics, and the presence of phosphatase sequestration may lead to further fine tuning of the propagated signal. RESULTS:
We have built four models of the MAPK cascade, each model with identical kinase-kinase interactions but unique kinases-phosphatases interactions. Our simulations unravelled that MAPK cascade's robustness to external perturbations is a function of nature of interaction between its kinases and phosphatases. The cascade's output robustness was enhanced when phosphatases were sequestrated by their target kinases. We uncovered a novel implicit/hidden negative feedback loop from the phosphatase MKP3 to its upstream kinase Raf-1, in a cascade resembling the B cell MAPK cascade. Notably, strength of the feedback loop was reciprocal to the strength of phosphatases' sequestration and stronger sequestration abolished the feedback loop completely. An experimental method to verify the presence of the feedback loop is also proposed. We further showed, when the models were activated by transient signal, memory (total time taken by the cascade output to reach its unstimulated level after removal of signal) of a cascade was determined by the specific designs of interaction among its kinases and phosphatases. CONCLUSIONS:
Differences in interaction designs among the kinases and phosphatases can differentially shape the robustness and signal response behaviour of the MAPK cascade and phosphatase sequestration dramatically enhances the robustness to perturbations in each of the cascade. An implicit negative feedback loop was uncovered from our analysis and we found that strength of the negative feedback loop is reciprocally related to the strength of phosphatase sequestration. Duration of output phosphorylation in response to a transient signal was also found to be determined by the individual cascade's kinase-phosphatase interaction design.

Compartments: compartment (size 1)

Species
- MKKK: symbol species_1; initial 300
- MKKK_P: symbol species_2; initial 0
- MKK: symbol species_3; initial 1200
- MKK_P: symbol species_4; initial 0
- MKK_PP: symbol species_5; initial 0
- MK: symbol species_6; initial 1200
- MK_P: symbol species_7; initial 0
- MK_PP: symbol species_8; initial 0
- P1: symbol species_9; initial 100
- P2: symbol species_10; initial 200
- Sig: symbol species_11; initial 10

Reactions
1. 1: MKKK => MKKK_P
   modifiers: Sig (raises the rate), MKKK
   rate = compartment_1 * function_1(species_1, parameter_1, species_11, k1)
   with k1 = 0.2
2. 2: MKKK_P => MKKK
   modifiers: P1 (raises the rate), MKKK, MKKK_P
   rate = compartment_1 * function_2(species_2, parameter_2, k2, species_9, species_1, parameter_11)
   with k2 = 0.01
3. 3: MKK => MKK_P
   modifiers: MKKK_P (raises the rate), MKK_P, MKK
   rate = compartment_1 * function_3(k3, species_2, species_3, parameter_3, species_4, parameter_4)
   with k3 = 0.1
4. 4: MKK_P => MKK_PP
   modifiers: MKKK_P (raises the rate), MKK (lowers the rate), MKK_P
   rate = compartment_1 * function_4(k4, species_2, species_4, parameter_4, species_3, parameter_3)
   with k4 = 0.1
5. 5: MKK_PP => MKK_P
   modifiers: MKK_P, MK_P (lowers the rate), MK_PP (lowers the rate), MKK, MK, P2 (raises the rate), MKK_PP
   rate = compartment_1 * function_5(k5, species_5, parameter_5, species_4, species_7, species_8, species_3, species_6, species_10, parameter_6, parameter_12, parameter_10, parameter_9)
   with k5 = 0.1
6. 6: MKK_P => MKK
   modifiers: MKK_PP (lowers the rate), MK_P (lowers the rate), MK_PP (lowers the rate), MKK, MK, P2 (raises the rate), MKK_P
   rate = compartment_1 * function_6(k6, species_4, parameter_6, species_5, species_7, species_8, species_3, species_6, species_10, parameter_5, parameter_12, parameter_9, parameter_10)
   with k6 = 0.1
7. 7: MK => MK_P
   modifiers: MKK_PP (raises the rate), MK_P, MK
   rate = compartment_1 * function_7(k7, species_5, species_6, parameter_7, species_7, parameter_8)
   with k7 = 0.1
8. 8: MK_P => MK_PP
   modifiers: MKK_PP (raises the rate), MK (lowers the rate), MK_P
   rate = compartment_1 * function_8(k7, species_5, species_7, parameter_8, species_6, parameter_7)
   with k7 = 0.1
9. 9: MK_PP => MK_P
   modifiers: MKK_PP (lowers the rate), MKK_P (lowers the rate), MK_P, MKK, MK, P2 (raises the rate), MK_PP
   rate = compartment_1 * function_9(k9, species_8, parameter_9, species_5, species_4, species_7, species_3, species_6, species_10, parameter_5, parameter_6, parameter_12, parameter_10)
   with k9 = 0.1
10. 10: MK_P => MK
   modifiers: MKK_PP (lowers the rate), MKK_P (lowers the rate), MK_PP (lowers the rate), MK, P2 (raises the rate), MK_P
   rate = compartment_1 * function_10(k10, species_7, parameter_10, species_5, species_4, species_8, species_6, species_10, species_10, parameter_5, parameter_6, parameter_12, parameter_9)
   with k10 = 0.1

Functions
- function_10(k10, MK_P, K10, MKK_PP, MKK_P, MK_PP, MKK, MK, P2, K5, K6, Kse2, K9) = k10 * P2 * MK_P / K10 / (1 + MKK_PP / K5 + MKK_P / K6 + MKK / Kse2 + MK / Kse2 + MK_P / K10 + MK_PP / K9)
- function_1(MKKK, K1, Sig, k1) = Sig * k1 * MKKK / (K1 + MKKK)
- function_2(MKKK_P, K2, k2, P1, MKKK, Kse1) = k2 * P1 * MKKK_P / K2 / (1 + MKKK_P / K2 + MKKK / Kse1)
- function_3(k3, MKKK_P, MKK, K3, MKK_P, K4) = k3 * MKKK_P * MKK / K3 / (1 + MKK / K3 + MKK_P / K4)
- function_4(k4, MKKK_P, MKK_P, K4, MKK, K3) = k4 * MKKK_P * MKK_P / K4 / (1 + MKK / K3 + MKK_P / K4)
- function_5(k5, MKK_PP, K5, MKK_P, MK_P, MK_PP, MKK, MK, P2, K6, Kse2, K10, K9) = k5 * P2 * MKK_PP / K5 / (1 + MKK_PP / K5 + MKK_P / K6 + MKK / Kse2 + MK / Kse2 + MK_P / K10 + MK_PP / K9)
- function_6(k6, MKK_P, K6, MKK_PP, MK_P, MK_PP, MKK, MK, P2, K5, Kse2, K9, K10) = k6 * P2 * MKK_P / K6 / (1 + MKK_PP / K5 + MKK_P / K6 + MKK / Kse2 + MK / Kse2 + MK_P / K9 + MK_PP / K10)
- function_7(k7, MKK_PP, MK, K7, MK_P, K8) = k7 * MKK_PP * MK / K7 / (1 + MK / K7 + MK_P / K8)
- function_8(k7, MKK_PP, MK_P, K8, MK, K7) = k7 * MKK_PP * MK_P / K8 / (1 + MK / K7 + MK_P / K8)
- function_9(k9, MK_PP, K9, MKK_PP, MKK_P, MK_P, MKK, MK, P2, K5, K6, Kse2, K10) = k9 * P2 * MK_PP / K9 / (1 + MKK_PP / K5 + MKK_P / K6 + MKK / Kse2 + MK / Kse2 + MK_P / K10 + MK_PP / K9)

Parameters
parameter_1 (K1) = 30; parameter_2 (K2) = 30; parameter_3 (K3) = 30; parameter_4 (K4) = 30; parameter_5 (K5) = 30; parameter_6 (K6) = 30; parameter_7 (K7) = 30; parameter_8 (K8) = 30; parameter_9 (K9) = 30; parameter_10 (K10) = 30; parameter_11 (Kse1) = 3e+51; parameter_12 (Kse2) = 3e+51